Operon: Replication (DnaA) III (SMP0002241, PW002309)

Organism: Escherichia coli
Category: Protein

Summary
The DnaA replication operon consists of the genes dnaA, dnaN and recF. This operon can be regulated by two promoters, one at -232 and the other at -153. The promoter at -232 is activated by an ArgP DNA-binding transcriptional activator binding to either 219.5, -49.5 or -69.5 and it can be repressed by a DnaA-ATP transcriptional dual regulator binding to 23 bp downstream the promoter. The second promoter is activated and repressed by DnaA binding to -40, -51, or -61 , and repressed by DnaA binding to -57

Steps
1. Chromosomal replication initiator protein DnaA (dnaA) + Adenosine triphosphate => Chromosomal replication initiator protein DnaA (dnaA)
2. RNA polymerase sigma 70 (rpoC, rpoB, rpoA, rpoD) => RNA polymerase sigma 70 (rpoC, rpoB, rpoA, rpoD) (the change is not specified)
3. RNA polymerase sigma 70 (rpoC, rpoB, rpoA, rpoD) => Promoter + RNA polymerase sigma 70 (rpoC, rpoB, rpoA, rpoD)

Proteins
DNA-directed RNA polymerase subunit beta (rpoB, P0A8V2); DNA-directed RNA polymerase subunit beta' (rpoC, P0A8T7); Chromosomal replication initiator protein DnaA (dnaA, P03004); RNA polymerase, sigma 70 (sigma D) factor (rpoD, P00579); DNA-directed RNA polymerase subunit alpha (rpoA, P0A7Z4)

Metabolites
Adenosine triphosphate